# Spevatamig (USAN/INN)
KEGG drug D13158

Properties
Formula: C6450H9972N1714O2013S44
Exact mass: 145055.8343
Mol weight: 145145.41
Type: Peptide Bispecific antibody
Sequence: (Heavy chain) EVQLVESGGG LVQPGGSLRL SCAASGFIFS SFGMHWVRKA PGKGLEWVAY ISSGRSTMYY ADSVKGRFTI SRDNSKNTLY LQMNSLTAED TAVYYCARGG FYGNSLDYWG QGTLVTVSSA STKGPSVFPL APSSKSTSGG TAALGCLVKD YFPEPVTVSW NSGALTSKVH TFPAVLQSSG LYSLSSVVTV PSSSLGTQTY ICNVNHKPSN TKVDKKVEPK SCDKTHTCPP CPAPELLGGP SVFLFPPKPK DTLMISRTPE VTCVVVDVSH EDPEVKFNWY VDGVEVHNAK TKPREEQYNS TYRVVSVLTV LHQDWLNGKE YKCKVSNKAL PAPIEKTISK AKGQPREPQV CTLPPSRDEL TKNQVSLSCA VKGFYPSDIA VEWESNGQPE NNYKTTPPVL DSDGSFFLVS KLTVDKSRWQ QGNVFSCSVM HEALHNHYTQ KSLSLSPGK (heavy chain) QVQLVQSGAE VKKPGASVKV SCKASGYTFT SYWMHWVREA PGQGLEWIGN IDPSDSETHY AQKFQGRVTL TVDKSTSTVY MELSSLRSED TAVYYCAGTD LAYWGQGTLV TVSSASTKGP SVFPLAPSSC STSGGTAALG CLVKDYFPEP VTVSWNSGAL TSEVHTFPAV LQSSGLYSLS SVVTVPSSSL GTQTYICNVN HKPSNTKVDK KVEPKSSDKT HTCPPCPAPE LLGGPSVFLF PPKPKDTLMI SRTPEVTCVV VDVSHEDPEV KFNWYVDGVE VHNAKTKPRE EQYNSTYRVV SVLTVLHQDW LNGKEYKCKV SNKALPAPIE KTISKAKGQP REPQVYTLPP CRDELTKNQV SLWCLVKGFY PSDIAVEWES NGQPENNYKT TPPVLDSDGS FFLYSKLTVD KSRWQQGNVF SCSVMHEALH NHYTQKSLSL SPGK (Light chain) DIQMTQSPSS LSASVGDRVT ITCKSSLSLL NSGNQKNYLT WYQEKPGKAP KLLIYWASTR ESGVPSRFSG SGSGTDFTLT ISSLQPEDFA TYSCQNAYSY PLTFGQGTKV EIKRTVAAPE VFIFPPSDEQ LKSGTASVVC LLNNFYPREA KVQWKVDNAL QSGNSQESVT EQDSKDSTYS LSSTLTLSKA DYEKHKVYAC EVTHQGLSSP VTKSFNRGEC (light chain) EIVLTQSPGT LSLSPGERAT LSCHASQNIN VWLSWYQKKP GQAPRLLIYK ASNLHTGIPD RFSGSGSGTD FTLTISRLEP EDFAVYYCQQ GQSYPFTFGQ GTKVEIKRTV AAPKVFIFPP SDEQLKSGTA SVVCLLNNFY PREAKVQWKV DNALQSGNSQ ESVTEQDSKD STYSLSSTLT LSKADYEKHK VYACEVTHQG LSSPVTKSCN RGES (Disulfide bridge: H22-H96, H146-H202, H222-L220, H228-l223, H231-h226, H351-h351, H263-H323, H369-H427, h22-h96, h130-l209, h141-h197, h258-h318, h364-h422, L23-L94, L140-L200, l23-l88, l134-l194)

Efficacy
Antineoplastic

Targets
CLDN18
CD47

Pathways of the targets
Cell adhesion molecule (CAM) interaction (hsa04514)
Tight junction (hsa04530)
Leukocyte transendothelial migration (hsa04670)

Classification
Target-based classification of drugs > Cell surface molecules and ligands > Other cell surface molecules > CD molecules > CD47
Target-based classification of drugs > Cell surface molecules and ligands > Other cell surface molecules > Other > CLDN18

Cross-references
CAS: 2928515-36-8
PubChem: 518520878
